The Integral Membrane CAAX Protease-2 (CAAX Protease2) Family (TC 9.B.2)

Transporter Classification Database family. Class 9: Incompletely Characterized Transport Systems; subclass 9.B: Putative transport proteins. Superfamily: Protease2 CAAX Superfamily.

The CAAX Protease2 family includes members that are similar in many ways to the CAAX protease family (9.B.1), but the sequence divergence is extensive. The latter proteins do not bring up members of the former family in PSI-BLAST searches, and vise versa. These proteins bring up 3.A.1.115.2 (NatB, the membrane constituent of the Na exporting ABC system, NatAB) and 3.A.1.110.1 (MceF, with 7 TMSs that may be a CAAX protease and not part of the transporter). These proteins may have a 2 + 2 + 2 TMS topology. Sortases (TC# 9.B.297) are distantly related to members of the CAAX protease-2.1 subfamily, and some of these are listed under TC subfamily 9.B.2.14 (Haft 2024).